Caption: Schematic diagram of the protective mechanism of CD73 in dorsal root ganglion neurons. CD73, ecto-5'-nucleotidase; PKA, protein kinase A; CREB, cAMP response element-binding protein; Ado, adenosine.
Paper: Ecto-5'-nucleotidase (CD73) inhibits dorsal root ganglion neuronal apoptosis by promoting the Ado/cAMP/PKA/CREB pathway. Minghao Shao, et al. Exp Ther Med. 2021 Dec;22(6):1374. PMC8506929, F5
Pathway figure: Ecto-5'-nucleotidase (CD73) inhibits dorsal root ganglion neuronal apoptosis by promoting the Ado/cAMP/PKA/CREB pathway
